juglone
Cavia, Comparative Toxicogenomics Database, MeSH C005134

Interactions in context:
- CRYZ protein results in increased reduction of juglone (PMID 1370456)
